PABPC1 (poly(A) binding protein, cytoplasmic 1)
Signalling relations curated in SPIKE. Organism: Homo sapiens.

- Upstream: ATM regulates (effect not stated) PABPC1 by phosphorylation. Shelly
- Interacts with: IKBKE (Y2H) [PMID 17145710, 17353931]; CDK2 (Y2H) [PMID 17145710]; EIF4A2 (IP) [PMID 17353931]; WBP4 [PMID 16055720]; PCBP2 (IP) [PMID 10373504, 16713569]; PCBP1 (IP) [PMID 10373504, 16713569]; UBXN2B [PMID 16556936]; GSPT1 (IP) [PMID 16713569, 18256688]; YWHAG (Y2H) [PMID 15324660, 17145710]; H2AX (IP) [PMID 20000738]; WWOX [PMID 16055720]; MAP3K14 (Y2H) [PMID 14743216, 17145710]; BCAR3 (Y2H) [PMID 17145710, 17353931]; MAP4K4 [PMID 14743216]; HLA-B (Y2H) [PMID 17145710, 17353931]; PAIP1 (Y2H) [PMID 9548260, 17145710]; PRKAB1 (Y2H) [PMID 17145710, 17353931]; PA2G4 (Y2H) [PMID 17145710]; EIF4G1 (Y2H) [PMID 9857202, 12086624, 17145710]; GRB2 (Y2H) [PMID 17145710]; DYNLL1 (Y2H) [PMID 17145710, 17353931]; HNRNPD [PMID 16902409]; PINX1 (IP) [PMID 17353931]; NDRG1 (Y2H) [PMID 17145710, 17220478]; PUF60 (IP) [PMID 17353931]
- Interacts with: SGK1 (Y2H) [PMID 17145710, 17353931]; ATXN2 (Y2H) [PMID 15663938, 17145710]; DLC1 (IP) [PMID 17353931]; STAU1 [PMID 15121898]; EIF4G3 [PMID 9857202]; TRAF6 (Y2H) [PMID 17145710, 17353931]; NFKB2 (Y2H) [PMID 14743216, 17145710]; PAIP2 (IP) [PMID 16601676]